A drug

Properties
Formula: C22H23N5O2
Exact mass: 389.1852
Mol weight: 389.4503

Efficacy
Anti-inflammatory, Janus kinase (JAK) inhibitor

Targets
JAK1

Class
Other
DG02020  Janus kinase inhibitor

The drug described above: Solcitinib (USAN/INN)
KEGG drug D10728

Classification
Target-based classification of drugs > Protein kinases > Non-receptor tyrosine kinases > JAK family > JAK1

Comment
Treatment of immunologic disorders

Cross-references
CAS: 1206163-45-2
PubChem: 254741689
ChEMBL: CHEMBL3301606
